Curated chemical-gene interactions, Comparative Toxicogenomics Database (part 1 of 4)
Organism: Gadus morhua

Interactions in context:
- [Aroclors co-treated with the compound co-treated with Hexachlorocyclohexane co-treated with Toxaphene co-treated with Chlordan] results in increased expression of AACS mRNA (PMID 37528559)
- [Aroclors co-treated with the compound co-treated with Hexachlorocyclohexane co-treated with Toxaphene co-treated with Chlordan] results in increased expression of AAMP mRNA (PMID 37528559)
- [Aroclors co-treated with the compound co-treated with Hexachlorocyclohexane co-treated with Toxaphene co-treated with Chlordan] results in increased expression of AAR2 mRNA (PMID 37528559)
- [Aroclors co-treated with the compound co-treated with Hexachlorocyclohexane co-treated with Toxaphene co-treated with Chlordan] results in increased expression of ABCA1B mRNA (PMID 37528559)
- [Aroclors co-treated with the compound co-treated with Hexachlorocyclohexane co-treated with Toxaphene co-treated with Chlordan] results in increased expression of ABCF1 mRNA (PMID 37528559)
- [Aroclors co-treated with the compound co-treated with Hexachlorocyclohexane co-treated with Toxaphene co-treated with Chlordan] results in decreased expression of ACACB mRNA (PMID 37528559)
- [Aroclors co-treated with the compound co-treated with Hexachlorocyclohexane co-treated with Toxaphene co-treated with Chlordan] results in increased expression of ACAD9 mRNA (PMID 37528559)
- [Aroclors co-treated with the compound co-treated with Hexachlorocyclohexane co-treated with Toxaphene co-treated with Chlordan] results in increased expression of ADPGK2 mRNA (PMID 37528559)
- [Aroclors co-treated with the compound co-treated with Hexachlorocyclohexane co-treated with Toxaphene co-treated with Chlordan] results in increased expression of AHSA1B mRNA (PMID 37528559)
- [Aroclors co-treated with the compound co-treated with Hexachlorocyclohexane co-treated with Toxaphene co-treated with Chlordan] results in increased expression of AKTIP mRNA (PMID 37528559)
- [Aroclors co-treated with the compound co-treated with Hexachlorocyclohexane co-treated with Toxaphene co-treated with Chlordan] results in increased expression of ALG5 mRNA (PMID 37528559)
- [Aroclors co-treated with the compound co-treated with Hexachlorocyclohexane co-treated with Toxaphene co-treated with Chlordan] results in decreased expression of AMACR mRNA (PMID 37528559)
- [the compound co-treated with pentabromodiphenyl ether co-treated with perfluorooctane sulfonic acid] results in increased expression of ANK3A mRNA (PMID 37528559)
- [Aroclors co-treated with the compound co-treated with Hexachlorocyclohexane co-treated with Toxaphene co-treated with Chlordan] results in decreased expression of ANKS3 mRNA (PMID 37528559)
- [the compound co-treated with pentabromodiphenyl ether co-treated with perfluorooctane sulfonic acid] results in decreased expression of ANKS3 mRNA (PMID 37528559)
- [Aroclors co-treated with the compound co-treated with Hexachlorocyclohexane co-treated with Toxaphene co-treated with Chlordan] results in increased expression of AP3B1A mRNA (PMID 37528559)
- [Aroclors co-treated with the compound co-treated with Hexachlorocyclohexane co-treated with Toxaphene co-treated with Chlordan] results in increased expression of AP3M2 mRNA (PMID 37528559)
- [Aroclors co-treated with the compound co-treated with Hexachlorocyclohexane co-treated with Toxaphene co-treated with Chlordan] results in increased expression of AP3S1 mRNA (PMID 37528559)
- [Aroclors co-treated with the compound co-treated with Hexachlorocyclohexane co-treated with Toxaphene co-treated with Chlordan] results in increased expression of APH1B mRNA (PMID 37528559)
- [the compound co-treated with pentabromodiphenyl ether co-treated with perfluorooctane sulfonic acid] results in increased expression of APH1B mRNA (PMID 37528559)
- [Aroclors co-treated with the compound co-treated with Hexachlorocyclohexane co-treated with Toxaphene co-treated with Chlordan] results in decreased expression of APLNRA mRNA (PMID 37528559)
- [Aroclors co-treated with the compound co-treated with Hexachlorocyclohexane co-treated with Toxaphene co-treated with Chlordan] results in increased expression of ARCN1B mRNA (PMID 37528559)
- [Aroclors co-treated with the compound co-treated with Hexachlorocyclohexane co-treated with Toxaphene co-treated with Chlordan] results in decreased expression of ARFIP1 mRNA (PMID 37528559)
- [the compound co-treated with pentabromodiphenyl ether co-treated with perfluorooctane sulfonic acid] results in increased expression of ARFRP1 mRNA (PMID 37528559)
- [Aroclors co-treated with the compound co-treated with Hexachlorocyclohexane co-treated with Toxaphene co-treated with Chlordan] results in decreased expression of ARHGEF11 mRNA (PMID 37528559)
- [Aroclors co-treated with the compound co-treated with Hexachlorocyclohexane co-treated with Toxaphene co-treated with Chlordan] results in increased expression of ARL8BA mRNA (PMID 37528559)
- [Aroclors co-treated with the compound co-treated with Hexachlorocyclohexane co-treated with Toxaphene co-treated with Chlordan] results in increased expression of ASAH1B mRNA (PMID 37528559)
- [Aroclors co-treated with the compound co-treated with Hexachlorocyclohexane co-treated with Toxaphene co-treated with Chlordan] results in increased expression of ASCC3 mRNA (PMID 37528559)
- [Aroclors co-treated with the compound co-treated with Hexachlorocyclohexane co-treated with Toxaphene co-treated with Chlordan] results in increased expression of ASNS mRNA (PMID 37528559)
- [Aroclors co-treated with the compound co-treated with Hexachlorocyclohexane co-treated with Toxaphene co-treated with Chlordan] results in increased expression of ATAD3 mRNA (PMID 37528559)
- [Aroclors co-treated with the compound co-treated with Hexachlorocyclohexane co-treated with Toxaphene co-treated with Chlordan] results in increased expression of ATP11C mRNA (PMID 37528559)
- [Aroclors co-treated with the compound co-treated with Hexachlorocyclohexane co-treated with Toxaphene co-treated with Chlordan] results in increased expression of ATP13A1 mRNA (PMID 37528559)
- [Aroclors co-treated with the compound co-treated with Hexachlorocyclohexane co-treated with Toxaphene co-treated with Chlordan] results in increased expression of ATP2A2B mRNA (PMID 37528559)
- [Aroclors co-treated with the compound co-treated with Hexachlorocyclohexane co-treated with Toxaphene co-treated with Chlordan] results in increased expression of ATP6AP2 mRNA (PMID 37528559)
- [the compound co-treated with pentabromodiphenyl ether co-treated with perfluorooctane sulfonic acid] results in increased expression of ATP6V0A2B mRNA (PMID 37528559)
- [Aroclors co-treated with the compound co-treated with Hexachlorocyclohexane co-treated with Toxaphene co-treated with Chlordan] results in increased expression of ATP6V0B mRNA (PMID 37528559)
- [Aroclors co-treated with the compound co-treated with Hexachlorocyclohexane co-treated with Toxaphene co-treated with Chlordan] results in increased expression of ATP6V1AB mRNA (PMID 37528559)
- [Aroclors co-treated with the compound co-treated with Hexachlorocyclohexane co-treated with Toxaphene co-treated with Chlordan] results in increased expression of ATP6V1BA mRNA (PMID 37528559)
- [Aroclors co-treated with the compound co-treated with Hexachlorocyclohexane co-treated with Toxaphene co-treated with Chlordan] results in decreased expression of ATXN2 mRNA (PMID 37528559)
- [the compound co-treated with pentabromodiphenyl ether co-treated with perfluorooctane sulfonic acid] results in decreased expression of ATXN2 mRNA (PMID 37528559)
- [the compound co-treated with pentabromodiphenyl ether co-treated with perfluorooctane sulfonic acid] results in increased expression of AXL mRNA (PMID 37528559)
- [Aroclors co-treated with the compound co-treated with Hexachlorocyclohexane co-treated with Toxaphene co-treated with Chlordan] results in increased expression of BACE2 mRNA (PMID 37528559)
- [the compound co-treated with pentabromodiphenyl ether co-treated with perfluorooctane sulfonic acid] results in decreased expression of BACH2 mRNA (PMID 37528559)
- [the compound co-treated with pentabromodiphenyl ether co-treated with perfluorooctane sulfonic acid] results in decreased expression of BBS4 mRNA (PMID 37528559)
- [Aroclors co-treated with the compound co-treated with Hexachlorocyclohexane co-treated with Toxaphene co-treated with Chlordan] results in increased expression of BCAS2 mRNA (PMID 37528559)
- [Aroclors co-treated with the compound co-treated with Hexachlorocyclohexane co-treated with Toxaphene co-treated with Chlordan] results in increased expression of BMS1 mRNA (PMID 37528559)
- [Aroclors co-treated with the compound co-treated with Hexachlorocyclohexane co-treated with Toxaphene co-treated with Chlordan] results in decreased expression of BRF1B mRNA (PMID 37528559)
- [the compound co-treated with pentabromodiphenyl ether co-treated with perfluorooctane sulfonic acid] results in decreased expression of BRF1B mRNA (PMID 37528559)
- [Aroclors co-treated with the compound co-treated with Hexachlorocyclohexane co-treated with Toxaphene co-treated with Chlordan] results in increased expression of BRI3BP mRNA (PMID 37528559)
- [Aroclors co-treated with the compound co-treated with Hexachlorocyclohexane co-treated with Toxaphene co-treated with Chlordan] results in increased expression of C1QBP mRNA (PMID 37528559)
- [the compound co-treated with pentabromodiphenyl ether co-treated with perfluorooctane sulfonic acid] results in increased expression of C22H6ORF136 mRNA (PMID 37528559)
- [Aroclors co-treated with the compound co-treated with Hexachlorocyclohexane co-treated with Toxaphene co-treated with Chlordan] results in decreased expression of C6 mRNA (PMID 37528559)
- [Aroclors co-treated with the compound co-treated with Hexachlorocyclohexane co-treated with Toxaphene co-treated with Chlordan] results in increased expression of CALR mRNA (PMID 37528559)
- [Aroclors co-treated with the compound co-treated with Hexachlorocyclohexane co-treated with Toxaphene co-treated with Chlordan] results in increased expression of CALR3A mRNA (PMID 37528559)
- [Aroclors co-treated with the compound co-treated with Hexachlorocyclohexane co-treated with Toxaphene co-treated with Chlordan] results in increased expression of CALR3B mRNA (PMID 37528559)
- [Aroclors co-treated with the compound co-treated with Hexachlorocyclohexane co-treated with Toxaphene co-treated with Chlordan] results in increased expression of CANX mRNA (PMID 37528559)
- [Aroclors co-treated with the compound co-treated with Hexachlorocyclohexane co-treated with Toxaphene co-treated with Chlordan] results in increased expression of CAP2 mRNA (PMID 37528559)
- [Aroclors co-treated with the compound co-treated with Hexachlorocyclohexane co-treated with Toxaphene co-treated with Chlordan] results in increased expression of CARM1 mRNA (PMID 37528559)
- [Aroclors co-treated with the compound co-treated with Hexachlorocyclohexane co-treated with Toxaphene co-treated with Chlordan] results in increased expression of CARS1 mRNA (PMID 37528559)
- [Aroclors co-treated with the compound co-treated with Hexachlorocyclohexane co-treated with Toxaphene co-treated with Chlordan] results in decreased expression of CASPA mRNA (PMID 37528559)
- [Aroclors co-treated with the compound co-treated with Hexachlorocyclohexane co-treated with Toxaphene co-treated with Chlordan] results in increased expression of CCDC25 mRNA (PMID 37528559)
- [Aroclors co-treated with the compound co-treated with Hexachlorocyclohexane co-treated with Toxaphene co-treated with Chlordan] results in increased expression of CCDC43 mRNA (PMID 37528559)
- [Aroclors co-treated with the compound co-treated with Hexachlorocyclohexane co-treated with Toxaphene co-treated with Chlordan] results in decreased expression of CCNL1A mRNA (PMID 37528559)
- [Aroclors co-treated with the compound co-treated with Hexachlorocyclohexane co-treated with Toxaphene co-treated with Chlordan] results in increased expression of CCT2 mRNA (PMID 37528559)
- [Aroclors co-treated with the compound co-treated with Hexachlorocyclohexane co-treated with Toxaphene co-treated with Chlordan] results in increased expression of CCT6A mRNA (PMID 37528559)
- [Aroclors co-treated with the compound co-treated with Hexachlorocyclohexane co-treated with Toxaphene co-treated with Chlordan] results in increased expression of CCT8 mRNA (PMID 37528559)
- [the compound co-treated with pentabromodiphenyl ether co-treated with perfluorooctane sulfonic acid] results in decreased expression of CDC27 mRNA (PMID 37528559)
- [the compound co-treated with pentabromodiphenyl ether co-treated with perfluorooctane sulfonic acid] results in increased expression of CDH5 mRNA (PMID 37528559)
- [the compound co-treated with pentabromodiphenyl ether co-treated with perfluorooctane sulfonic acid] results in increased expression of CDK14 mRNA (PMID 37528559)
- [Aroclors co-treated with the compound co-treated with Hexachlorocyclohexane co-treated with Toxaphene co-treated with Chlordan] results in increased expression of CELA1 mRNA (PMID 37528559)
- [the compound co-treated with pentabromodiphenyl ether co-treated with perfluorooctane sulfonic acid] results in increased expression of CELA1 mRNA (PMID 37528559)
- [the compound co-treated with pentabromodiphenyl ether co-treated with perfluorooctane sulfonic acid] results in increased expression of CEPT1B mRNA (PMID 37528559)
- [Aroclors co-treated with the compound co-treated with Hexachlorocyclohexane co-treated with Toxaphene co-treated with Chlordan] results in decreased expression of CFAP410 mRNA (PMID 37528559)
- [Aroclors co-treated with the compound co-treated with Hexachlorocyclohexane co-treated with Toxaphene co-treated with Chlordan] results in decreased expression of CGNL1 mRNA (PMID 37528559)
- [Aroclors co-treated with the compound co-treated with Hexachlorocyclohexane co-treated with Toxaphene co-treated with Chlordan] results in increased expression of CHKB mRNA (PMID 37528559)
- [Aroclors co-treated with the compound co-treated with Hexachlorocyclohexane co-treated with Toxaphene co-treated with Chlordan] results in decreased expression of CLASRP mRNA (PMID 37528559)
- [the compound co-treated with pentabromodiphenyl ether co-treated with perfluorooctane sulfonic acid] results in decreased expression of CLASRP mRNA (PMID 37528559)
- [Aroclors co-treated with the compound co-treated with Hexachlorocyclohexane co-treated with Toxaphene co-treated with Chlordan] results in increased expression of CLGN mRNA (PMID 37528559)
- [Aroclors co-treated with the compound co-treated with Hexachlorocyclohexane co-treated with Toxaphene co-treated with Chlordan] results in decreased expression of CLK2A mRNA (PMID 37528559)
- [Aroclors co-treated with the compound co-treated with Hexachlorocyclohexane co-treated with Toxaphene co-treated with Chlordan] results in increased expression of CLPTM1L mRNA (PMID 37528559)
- [Aroclors co-treated with the compound co-treated with Hexachlorocyclohexane co-treated with Toxaphene co-treated with Chlordan] results in increased expression of CLTB mRNA (PMID 37528559)
- [Aroclors co-treated with the compound co-treated with Hexachlorocyclohexane co-treated with Toxaphene co-treated with Chlordan] results in increased expression of CMPK mRNA (PMID 37528559)
- [Aroclors co-treated with the compound co-treated with Hexachlorocyclohexane co-treated with Toxaphene co-treated with Chlordan] results in increased expression of COPB1 mRNA (PMID 37528559)
- [Aroclors co-treated with the compound co-treated with Hexachlorocyclohexane co-treated with Toxaphene co-treated with Chlordan] results in increased expression of COPB2 mRNA (PMID 37528559)
- [Aroclors co-treated with the compound co-treated with Hexachlorocyclohexane co-treated with Toxaphene co-treated with Chlordan] results in increased expression of CPA4 mRNA (PMID 37528559)
- [the compound co-treated with pentabromodiphenyl ether co-treated with perfluorooctane sulfonic acid] results in increased expression of CPA4 mRNA (PMID 37528559)
- [Aroclors co-treated with the compound co-treated with Hexachlorocyclohexane co-treated with Toxaphene co-treated with Chlordan] results in increased expression of CPA5 mRNA (PMID 37528559)
- [the compound co-treated with pentabromodiphenyl ether co-treated with perfluorooctane sulfonic acid] results in increased expression of CPA5 mRNA (PMID 37528559)
- [Aroclors co-treated with the compound co-treated with Hexachlorocyclohexane co-treated with Toxaphene co-treated with Chlordan] results in increased expression of CPB1 mRNA (PMID 37528559)
- [the compound co-treated with pentabromodiphenyl ether co-treated with perfluorooctane sulfonic acid] results in increased expression of CPB1 mRNA (PMID 37528559)
- [Aroclors co-treated with the compound co-treated with Hexachlorocyclohexane co-treated with Toxaphene co-treated with Chlordan] results in decreased expression of CPEB1B mRNA (PMID 37528559)
- [Aroclors co-treated with the compound co-treated with Hexachlorocyclohexane co-treated with Toxaphene co-treated with Chlordan] results in decreased expression of CPT1A2B mRNA (PMID 37528559)
- [Aroclors co-treated with the compound co-treated with Hexachlorocyclohexane co-treated with Toxaphene co-treated with Chlordan] results in increased expression of CRELD2 mRNA (PMID 37528559)
- [the compound co-treated with pentabromodiphenyl ether co-treated with perfluorooctane sulfonic acid] results in decreased expression of CRYZL1 mRNA (PMID 37528559)
- [Aroclors co-treated with the compound co-treated with Hexachlorocyclohexane co-treated with Toxaphene co-treated with Chlordan] results in increased expression of CSNK1A1 mRNA (PMID 37528559)
- [Aroclors co-treated with the compound co-treated with Hexachlorocyclohexane co-treated with Toxaphene co-treated with Chlordan] results in increased expression of CTPS1B mRNA (PMID 37528559)
- [Aroclors co-treated with the compound co-treated with Hexachlorocyclohexane co-treated with Toxaphene co-treated with Chlordan] results in decreased expression of DAPL1 mRNA (PMID 37528559)
- [Aroclors co-treated with the compound co-treated with Hexachlorocyclohexane co-treated with Toxaphene co-treated with Chlordan] results in decreased expression of DCAF15 mRNA (PMID 37528559)
- [Aroclors co-treated with the compound co-treated with Hexachlorocyclohexane co-treated with Toxaphene co-treated with Chlordan] results in increased expression of DCTN2 mRNA (PMID 37528559)
- [Aroclors co-treated with the compound co-treated with Hexachlorocyclohexane co-treated with Toxaphene co-treated with Chlordan] results in decreased expression of DCXR mRNA (PMID 37528559)
- [Aroclors co-treated with the compound co-treated with Hexachlorocyclohexane co-treated with Toxaphene co-treated with Chlordan] results in increased expression of DDAH2 mRNA (PMID 37528559)
- [Aroclors co-treated with the compound co-treated with Hexachlorocyclohexane co-treated with Toxaphene co-treated with Chlordan] results in increased expression of DDX1 mRNA (PMID 37528559)
- [Aroclors co-treated with the compound co-treated with Hexachlorocyclohexane co-treated with Toxaphene co-treated with Chlordan] results in increased expression of DDX23 mRNA (PMID 37528559)
- [Aroclors co-treated with the compound co-treated with Hexachlorocyclohexane co-treated with Toxaphene co-treated with Chlordan] results in decreased expression of DDX42 mRNA (PMID 37528559)
- [the compound co-treated with pentabromodiphenyl ether co-treated with perfluorooctane sulfonic acid] results in decreased expression of DDX42 mRNA (PMID 37528559)
- [Aroclors co-treated with the compound co-treated with Hexachlorocyclohexane co-treated with Toxaphene co-treated with Chlordan] results in decreased expression of DEPDC5 mRNA (PMID 37528559)
- [the compound co-treated with pentabromodiphenyl ether co-treated with perfluorooctane sulfonic acid] results in decreased expression of DEPDC5 mRNA (PMID 37528559)
- [the compound co-treated with pentabromodiphenyl ether co-treated with perfluorooctane sulfonic acid] results in increased expression of DEPTOR mRNA (PMID 37528559)
- [Aroclors co-treated with the compound co-treated with Hexachlorocyclohexane co-treated with Toxaphene co-treated with Chlordan] results in increased expression of DHRS11A mRNA (PMID 37528559)
- [the compound co-treated with pentabromodiphenyl ether co-treated with perfluorooctane sulfonic acid] results in increased expression of DIMT1L mRNA (PMID 37528559)
- [Aroclors co-treated with the compound co-treated with Hexachlorocyclohexane co-treated with Toxaphene co-treated with Chlordan] results in increased expression of DIS3 mRNA (PMID 37528559)
- [the compound co-treated with pentabromodiphenyl ether co-treated with perfluorooctane sulfonic acid] results in decreased expression of DLG1B mRNA (PMID 37528559)
- [Aroclors co-treated with the compound co-treated with Hexachlorocyclohexane co-treated with Toxaphene co-treated with Chlordan] results in increased expression of DNAJB11 mRNA (PMID 37528559)
- [Aroclors co-treated with the compound co-treated with Hexachlorocyclohexane co-treated with Toxaphene co-treated with Chlordan] results in increased expression of DNAJC11A mRNA (PMID 37528559)
- [Aroclors co-treated with the compound co-treated with Hexachlorocyclohexane co-treated with Toxaphene co-treated with Chlordan] results in decreased expression of DOCK10 mRNA (PMID 37528559)
- [Aroclors co-treated with the compound co-treated with Hexachlorocyclohexane co-treated with Toxaphene co-treated with Chlordan] results in decreased expression of DPEP2 mRNA (PMID 37528559)
- [Aroclors co-treated with the compound co-treated with Hexachlorocyclohexane co-treated with Toxaphene co-treated with Chlordan] results in increased expression of DYNC1H1 mRNA (PMID 37528559)
- [Aroclors co-treated with the compound co-treated with Hexachlorocyclohexane co-treated with Toxaphene co-treated with Chlordan] results in increased expression of EBNA1BP2 mRNA (PMID 37528559)
- [Aroclors co-treated with the compound co-treated with Hexachlorocyclohexane co-treated with Toxaphene co-treated with Chlordan] results in increased expression of EDEM1 mRNA (PMID 37528559)
- [Aroclors co-treated with the compound co-treated with Hexachlorocyclohexane co-treated with Toxaphene co-treated with Chlordan] results in increased expression of EFTUD2 mRNA (PMID 37528559)
- [Aroclors co-treated with the compound co-treated with Hexachlorocyclohexane co-treated with Toxaphene co-treated with Chlordan] results in increased expression of EIF2S2 mRNA (PMID 37528559)
- [Aroclors co-treated with the compound co-treated with Hexachlorocyclohexane co-treated with Toxaphene co-treated with Chlordan] results in increased expression of EIF2S3 mRNA (PMID 37528559)
- [Aroclors co-treated with the compound co-treated with Hexachlorocyclohexane co-treated with Toxaphene co-treated with Chlordan] results in increased expression of EIF3BA mRNA (PMID 37528559)
- [Aroclors co-treated with the compound co-treated with Hexachlorocyclohexane co-treated with Toxaphene co-treated with Chlordan] results in increased expression of EIF3J mRNA (PMID 37528559)
- [Aroclors co-treated with the compound co-treated with Hexachlorocyclohexane co-treated with Toxaphene co-treated with Chlordan] results in increased expression of EIF4A1A mRNA (PMID 37528559)
- [Aroclors co-treated with the compound co-treated with Hexachlorocyclohexane co-treated with Toxaphene co-treated with Chlordan] results in increased expression of EIF4E1C mRNA (PMID 37528559)
- [the compound co-treated with pentabromodiphenyl ether co-treated with perfluorooctane sulfonic acid] results in increased expression of EIF4E3 mRNA (PMID 37528559)

Compound: Hydrocarbons, Chlorinated (MeSH D006843)
